Activation of apoptotic signaling via caspase 3 and gelsolin
Pathway analysis of dilated cardiomyopathy using global proteomic profiling and enrichment maps. Ruth Isserlin, et al. Proteomics. 2010 Mar;10(6):1316-1327. PMC2879143, F3

Activation of apoptotic signaling via caspase 3 and gelsolin. Consecutive zoom-ins of the Enrichment Map gene set cluster representing terms related to cellular apoptosis. Individual protein nodes represented in the pathway network are shown for the caspase neighborhood. Proteins are colored according to the expression ratio of condition versus control at the early (inner circle) and mid-stages (outer circle) of disease.

Candidate Homo sapiens genes, from OCR of the figure and alias matching: XIAP, MAPT, APC, ROCK1, ACIN1, FNTA
Candidate Mus musculus genes, from OCR of the figure and alias matching: Xiap, Mapt, Apc, Rock1, Acin1, Fnta
